# hsa-miR-196b-5p

Organism: Homo sapiens
Source: miRTarBase
Content: experimentally tested microRNA to target interactions; genes are those of the organism named

Repressed targets with strong evidence (20):
- HOXA9 (homeobox A9): Luciferase reporter assay, Microarray, qRT-PCR, Western blot (site AACAAAAGGAAAGAAACUACCUU, UAUGUGCAGAAGGUUACUACCUA); Luciferase reporter assay; , Luciferase reporter assay, qRT-PCR (site AAACA-AA----AGAAACUACC, GC--AAG-UUACUAC); Luciferase reporter assay, Microarray, qRT-PCR, Western blot, PAR-CLIP, ChIP-seq; PMID 22353710, 23894305, 26586336, 33611311
- ETS2 (ETS proto-oncogene 2, transcription factor): ChIP-seq, Luciferase reporter assay, qRT-PCR, Western blot; PMID 22298639
- RSPO2 (R-spondin 2): Luciferase reporter assay, Western blotting, qRT-PCR (site CCUUGCAUUGGCAAAACUACCUC); PMID 33402849
- HOXB7 (homeobox B7): Luciferase reporter assay; PMID 23861821
- CDKN1B (cyclin dependent kinase inhibitor 1B): PAR-CLIP, luciferasereporterassay, westernblotting, qrt-pcr (site UAUUUGCUUCAUUGUACUACCUG); PMID 33842615
- MTOR (mechanistic target of rapamycin kinase): Flow, qRT-PCR, Western blot; PMID 26998071
- GATA6 (GATA binding protein 6): Luciferase reporter assay, Western blot (site AAAATTGCAACAACACTTTACTACCTAACGGATA); PAR-CLIP, luciferasereporterassay, westernblotting, qrt-pcr; PMID 27902469, 32041891
- MEIS1 (Meis homeobox 1): Immunohistochemistry, Luciferase reporter assay, Microarray, qRT-PCR, Western blot (site CCCAUGCAACAACCACCACCUU, GGACUGACTGTCACCTGGTGACT); PMID 22353710
- FAS (Fas cell surface death receptor): Immunohistochemistry, Luciferase reporter assay, Microarray, qRT-PCR, Western blot (site UUUUACUGGCUCAAAACUACCUA, UUUUACUGGCUCAAAGUCGUUCA); Luciferase reporter assay, qRT-PCR, Western blot (site TGCATTTTACTGGCTCAAAACTACCTACTTCTTTCTC , TGCATTTTACTGGCTCACTTCTTTCTC ); Immunohistochemistry, Luciferase reporter assay, Microarray, qRT-PCR, Western blot; PMID 22353710, 25605245, 32963220
- TGFBR2 (transforming growth factor beta receptor 2): Immunohistochemistry, In situ hybridization, Luciferase reporter assay, qRT-PCR, Western blot; PMID 26940097
- AKT1 (AKT serine/threonine kinase 1): Flow, qRT-PCR, Western blot; PMID 26998071
- RDX (radixin): Immunohistochemistry, Luciferase reporter assay, qRT-PCR, Western blot (site GGAGGGGACAACAAUACUACCUC, GGAGGGGACAACAAUAAGCTTGA); PMID 24933454
- FOS (Fos proto-oncogene, AP-1 transcription factor subunit): Luciferase reporter assay; PMID 27302168
- PIK3CG (phosphatidylinositol-4,5-bisphosphate 3-kinase catalytic subunit gamma): Flow, qRT-PCR, Western blot; PMID 26998071
- CD8A (CD8 subunit alpha): Luciferase reporter assay; PMID 23359619
- IGF2BP1 (insulin like growth factor 2 mRNA binding protein 1): Luciferase reporter assay; PMID 25889892
- HOXC8 (homeobox C8): Immunohistochemistry, Luciferase reporter assay, qRT-PCR; Immunohistochemistry, Luciferase reporter assay, qRT-PCR, Other, CLASH, PAR-CLIP; PMID 20736365, 20029422
- HOXB8 (homeobox B8): Luciferase reporter assay (site UCCCAACAACAUGAAACUGCCUAU); Luciferase reporter assay, Other, CLASH; PMID 18493311, 20029422
- PPP1R12B (protein phosphatase 1 regulatory subunit 12B): Luciferase reporter assay, Western blotting, qRT-PCR (site UCCCUUAAUAUAUACUACCUC); PMID 35503407
- TSPAN12 (tetraspanin 12): Luciferase reporter assay, Western blotting, Immunoprecipitaion (IP), Immunohistochemistry (IHC), qRT-PCR, Flow cytometry; PMID 32041891

Weak evidence from CLASH, PMID 23622248 (45):
- NSD3 (nuclear receptor binding SET domain protein 3)
- MAT2A (methionine adenosyltransferase 2A)
- TUBB (tubulin beta class I)
- MRPS35 (mitochondrial ribosomal protein S35)
- TRA2A (transformer 2 alpha homolog)
- SLC6A15 (solute carrier family 6 member 15)
- PDE12 (phosphodiesterase 12)
- REEP5 (receptor accessory protein 5)
- ATF4 (activating transcription factor 4)
- PAXBP1 (PAX3 and PAX7 binding protein 1)
- GPS1 (G protein pathway suppressor 1)
- RRP1B (ribosomal RNA processing 1B)
- IARS1 (isoleucyl-tRNA synthetase 1)
- TLE3 (TLE family member 3, transcriptional corepressor)
- CHD2 (chromodomain helicase DNA binding protein 2)
- TXNDC5 (thioredoxin domain containing 5)
- HSD17B10 (hydroxysteroid 17-beta dehydrogenase 10)
- MT-ND5 (mitochondrially encoded NADH dehydrogenase 5)
- CDK5R1 (cyclin dependent kinase 5 regulatory subunit 1)
- RACK1 (receptor for activated C kinase 1)
- PRKACA (protein kinase cAMP-activated catalytic subunit alpha)
- BCAR3 (BCAR3 adaptor protein, NSP family member)
- LHX2 (LIM homeobox 2)
- PALD1 (phosphatase domain containing paladin 1)
- MRPS26 (mitochondrial ribosomal protein S26)
- ALDOA (aldolase, fructose-bisphosphate A)
- HTR1D (5-hydroxytryptamine receptor 1D)
- MT-CO3 (mitochondrially encoded cytochrome c oxidase III)
- BUB1 (BUB1 mitotic checkpoint serine/threonine kinase)
- BEST3 (bestrophin 3)
- SNX9 (sorting nexin 9)
- RTF1 (RTF1 homolog, Paf1/RNA polymerase II complex component)
- AJUBA (ajuba LIM protein)
- LAMB2 (laminin subunit beta 2)
- MFHAS1 (multifunctional ROCO family signaling regulator 1)
- TXLNA (taxilin alpha)
- MEPCE (methylphosphate capping enzyme)
- CACNB3 (calcium voltage-gated channel auxiliary subunit beta 3)
- SLC23A2 (solute carrier family 23 member 2)
- CKB (creatine kinase B)
- KMT2D (lysine methyltransferase 2D)
- MAPRE1 (microtubule associated protein RP/EB family member 1)
- MSH6 (mutS homolog 6)
- MT-ATP6 (mitochondrially encoded ATP synthase 6)
- HERC2 (HECT and RLD domain containing E3 ubiquitin protein ligase 2)

Weak evidence from ChIP-seq, PMID 24334453 (2):
PBX1, GFI1

Weak evidence from HITS-CLIP, PMID 23313552 (3):
CTPS1, SLC30A6, SARAF

Weak evidence from HITS-CLIP, PMID 23824327 (2):
FMO4, GNL1

Weak evidence from Immunocytochemistry, PMID 23293219 (1):
- BCL2 (BCL2 apoptosis regulator)

Weak evidence from Immunohistochemistry, Microarray, qRT-PCR, PMID 24222951 (1):
- HOXA10 (homeobox A10)

Weak evidence from Next Generation Sequencing (NGS), qRT-PCR, PMID 28272430 (1):
- PPARA (peroxisome proliferator activated receptor alpha)

Weak evidence from PAR-CLIP, PMID 20371350 (6):
BACH1, DFFA, EXOC8, SLC35G1, VCF1, ZSWIM1

Weak evidence from PAR-CLIP, PMID 21572407 (28):
CDV3 SLC35E2B LCOR TGFBR3 CALM1 SALL3 IGF2BP3 ZNF850 PLEKHA3 ACVR2B SLC9A7 MAPK1 LRIG3 MMS22L MBD4 ABHD2 BRAP H2BC5 TRPC3 RCC2 FAM135A MED10 HSPA4L SUOX NXPE3
PRUNE2 KCNJ2 YIPF6

Weak evidence from PAR-CLIP, PMID 22100165 (3):
- ARMH4 (armadillo like helical domain containing 4)
- FMNL3 (formin like 3)
- KIF27 (kinesin family member 27)

Weak evidence from PAR-CLIP, PMID 23446348 (8):
- E2F7 (E2F transcription factor 7)
- HMGA2 (high mobility group AT-hook 2)
- HOXA5 (homeobox A5)
- IGDCC4 (immunoglobulin superfamily DCC subclass member 4)
- NAP1L1 (nucleosome assembly protein 1 like 1)
- NUP155 (nucleoporin 155)
- YOD1 (YOD1 deubiquitinase)
- ZCCHC3 (zinc finger CCHC-type containing 3)

Weak evidence from PAR-CLIP, PMID 23592263 (22):
- ARID5B (AT-rich interaction domain 5B)
- ATP6V1F (ATPase H+ transporting V1 subunit F)
- CALM3 (calmodulin 3)
- DCTN4 (dynactin subunit 4)
- FYRD1 (FYRN and FYRC domains INO80 complex interactor 1)
- GRPEL2 (GrpE like 2, mitochondrial)
- HMGA1 (high mobility group AT-hook 1)
- KCTD21 (potassium channel tetramerization domain containing 21)
- KLHDC8B (kelch domain containing 8B)
- MAP3K2 (mitogen-activated protein kinase kinase kinase 2)
- MIEF1 (mitochondrial elongation factor 1)
- MTUS1 (microtubule associated scaffold protein 1)
- NKAPD1 (NKAP domain containing 1)
- POLR2D (RNA polymerase II subunit D)
- PPP1R15B (protein phosphatase 1 regulatory subunit 15B)
- RGL2 (ral guanine nucleotide dissociation stimulator like 2)
- RTL8A (retrotransposon Gag like 8A)
- RTL8C (retrotransposon Gag like 8C)
- SP100 (SP100 nuclear body protein)
- SRP9 (signal recognition particle 9)
- TSPAN3 (tetraspanin 3)
- ZNF609 (zinc finger protein 609)

Weak evidence from PAR-CLIP, PMID 24398324 (6):
ACER2, GGA3, RAB11FIP4, SMCR8, SPTSSA, SRRT

Weak evidence from PAR-CLIP, PMID 26701625 (4):
MARS2, NR6A1, POTEG, POTEM

Weak evidence from TRAP, PMID 24510096 (1):
MYC

Weak evidence from qRT-PCR, PMID 33996574 (1):
ING5
